Curated chemical-gene interactions, Comparative Toxicogenomics Database
Organism: Homo sapiens

The compound analog results in increased activity of protein:
- NR1I3 (PMID 26231822)

The compound results in increased activity of protein:
- NR1I3 (PMID 26231822)

Interactions in context:
- the compound inhibits the reaction [Metribolone results in increased activity of AR protein] (PMID 18324785)

Effects on cell and tissue processes:
- the compound analog inhibits the reaction [TTR protein results in increased amyloid fibril formation] (PMID 25595224)

Compound: 2,5,3'-trichlorobiphenyl (MeSH C091160)
